Organism: Saccharomyces cerevisiae S288C
EC: 6.3.1.20
General function: Involved in catalytic activity
Specific function: Catalyzes both the ATP-dependent activation of exogenously supplied lipoate to lipoyl-AMP and the transfer of the activated lipoyl onto the lipoyl domains of lipoate-dependent enzymes

Reactions
Lipoic acid + Adenosine triphosphate => Pyrophosphate + lipoyl-AMP
lipoyl-AMP + apoprotein => Protein N6-(lipoyl)lysine + Adenosine monophosphate

Pathways
Lipoic acid metabolism (PW002499); Lipoic acid metabolism (ec00785)

Metabolites
Adenosine monophosphate; Adenosine triphosphate; Pyrophosphate; lipoyl-AMP; Lipoic acid

Gene Ontology
Function: catalytic activity; transferase activity
Process: post-translational protein modification; protein-cofactor linkage; protein lipoylation; metabolic process; macromolecule metabolic process; macromolecule modification; protein modification process

References
PMID 8641269, PMID 17322287, PMID 15905473

Protein: Putative lipoate-protein ligase A (AIM22, YJL046W, UniProt P47051); also called Altered inheritance rate of mitochondria protein 22